MNXR200095: reaction in the MetaNetX namespace

Reaction: 11-HEPE + Acceptor + H2O = a reduced two electron carrier + (5Z,8Z,11Z,14Z,17Z)-eicosapentaenoate + O2
Not balanced or not checked.
Compounds:
- 11-HEPE (MNXM1369000; chebi:131889), C20H30O3, charge 0, SMILES CC/C=C\C/C=C\C=C\C(O)C/C=C\C/C=C\CCCC(=O)O
- Acceptor (MNXM8975; keggC:C00028)
- H2O (WATER; mnx:WATER), H2O, charge 0, SMILES [H]O[H]
- a reduced two electron carrier (MNXM36; metacycM:Donor-H2), H4*, charge 0, SMILES [H][*]([H])([H])[H]
- (5Z,8Z,11Z,14Z,17Z)-eicosapentaenoate (MNXM727959; chebi:58562), C20H29O2, charge -1, SMILES CC/C=C\C/C=C\C/C=C\C/C=C\C/C=C\CCCC(=O)[O-]
- O2 (MNXM735438; chebi:15379), O2, charge 0, SMILES O=O

The same reaction in each source database:
- MetaCyc RXN-23514: (5Z,8Z,11Z,14Z,17Z)-icosapentaenoate + dioxygen + a reduced two electron carrier => 11-HEPE + H2O + an oxidized electron carrier
